Drug: Propicillin (BAN)
KEGG drug D08438

Properties
* Formula: C18H22N2O5S
* Exact mass: 378.1249
* Mol weight: 378.44

Efficacy
* Antibacterial, Cell wall biosynthesis inhibitor

Targets
* penicillin binding protein

Pathways of the targets
* Peptidoglycan biosynthesis (ko00550)

Class
* Antibacterial
* DG01710  beta-Lactam antibiotic
* DG01713  Penicillin skeleton group
* DG01480  Penicillin
* DG01778  beta-Lactamase sensitive penicillin

Classification
* Anatomical Therapeutic Chemical (ATC) classification > J ANTIINFECTIVES FOR SYSTEMIC USE > J01 ANTIBACTERIALS FOR SYSTEMIC USE > J01C BETA-LACTAM ANTIBACTERIALS, PENICILLINS > J01CE Beta-lactamase sensitive penicillins > J01CE03 Propicillin
* Drug groups > Antibacterial > DG01710  beta-Lactam antibiotic > DG01713  Penicillin skeleton group > DG01480  Penicillin > DG00536  Propicillin
* Drug groups > Antibacterial > DG01778  beta-Lactamase sensitive penicillin > DG00536  Propicillin
* Antimicrobials > Antibacterials > Cell wall biosynthesis inhibitor, beta-lactam > beta-Lactamase sensitive penicillin

Comment
* ATC code: J01CE03
* Chemical structure group: DG00536

Cross-references
* CAS: 551-27-9
* PubChem: 96025124
* LigandBox: D08438
* J-GLOBAL: J188.400J
